lysophospholipid hydrolase
KEGG ortholog K14676
Symbol: NTE, NRE
EC: 3.1.1.5

## Reactions catalysed
- 1-Acyl-sn-glycero-3-phosphocholine + H2O <=> sn-Glycero-3-phosphocholine + Fatty acid (R02746)
- 2-Acyl-sn-glycero-3-phosphocholine + H2O <=> sn-Glycero-3-phosphocholine + Fatty acid (R02747)
- 1-Acyl-sn-glycero-3-phosphoethanolamine + H2O <=> Fatty acid + sn-Glycero-3-phosphoethanolamine (R03416)
- 2-Acyl-sn-glycero-3-phosphoethanolamine + H2O <=> Fatty acid + sn-Glycero-3-phosphoethanolamine (R03417)

## Pathways
- Glycerophospholipid metabolism (map00564)

## Diseases
- Hereditary spastic paraplegia (H00266)
- PNPLA6-related disorders (H01898)
- Laurence-Moon syndrome (H02137)
- Boucher-Neuhauser syndrome (H02140)

## Functional classification
- Enzymes > 3. Hydrolases > 3.1  Acting on ester bonds > 3.1.1  Carboxylic-ester hydrolases > 3.1.1.5  lysophospholipase

## Genes in model organisms
- Homo sapiens (human): PNPLA6, PNPLA7
- Mus musculus (house mouse): Pnpla7, Pnpla6
- Drosophila melanogaster (fruit fly): sws
- Caenorhabditis elegans (nematode): ZK370.4
- Saccharomyces cerevisiae (budding yeast): NTE1
- Rattus norvegicus (rat): Pnpla7, Pnpla6
- Danio rerio (zebrafish): pnpla7b, pnpla6
- Schizosaccharomyces pombe (fission yeast): nte1

## Cross-references
- COG: COG0664 COG1752
- GO: 0004622

## References
- Lush MJ et al. Neuropathy target esterase and a homologous Drosophila neurodegeneration-associated mutant protein contain a novel domain conserved from bacteria to man. Biochem J 332 ( Pt 1):1-4 (1998) PMID:9576844
- Zaccheo O et al. Neuropathy target esterase and its yeast homologue degrade phosphatidylcholine to glycerophosphocholine in living cells. J Biol Chem 279:24024-33 (2004) doi:10.1074/jbc.M400830200
- Kienesberger PC et al. Identification of an insulin-regulated lysophospholipase with homology to neuropathy target esterase. J Biol Chem 283:5908-17 (2008) doi:10.1074/jbc.M709598200
